TTBK1 (tau tubulin kinase 1)
Signalling relations curated in SPIKE. Organism: Homo sapiens.

Interacts with: GABARAPL2 (IP) [PMID 17353931]; TTBK2 (IP) [PMID 17353931]; HEATR1 (IP) [PMID 17353931]; NUP205 (IP) [PMID 17353931]